Organism: Saccharomyces cerevisiae
Source: iPTMnet
Note: the organism is that of the substrates

Substrates (methylation sites) (1):
- EFT1 (elongation factor 2): K613 (UniProt); PMID 24517342

Enzyme: EFM2
